# (+)-copalyl diphosphate-lyase (isopimara-7,15-diene-forming)
KEGG reaction R09111

Equation
Copalyl diphosphate <=> Isopimara-7,15-diene + Diphosphate

Compounds
* Diphosphate (C00013, H4P2O7)
* Copalyl diphosphate (C11901, C20H36O7P2)
* Isopimara-7,15-diene (C18211, C20H32)

Substrate-product pairs
* Copalyl diphosphate / Isopimara-7,15-diene (RC02434)

Pathways
* Diterpenoid biosynthesis (map00904)
* Biosynthesis of secondary metabolites (map01110)

Enzymes
* isopimara-7,15-diene synthase (EC 4.2.3.44)

Orthologs
* isopimara-7,15-diene synthase /copalyl diphosphate synthase (TPS-ISO, K14042)

Cross-references
* RHEA: 26131
